Drosophila neuroblasts as a new model for the study of stem cell self-renewal and tumour formation
Drosophila neuroblasts as a new model for the study of stem cell self-renewal and tumour formation. Song Li, et al. Biosci Rep. 2014;34(4):e00125. PMC4114065, F3

(A) The Notch receptor is processed sequentially by three enzymatic activities. In the Golgi compartment, Notch is cleaved by furin to produce two covalently linked fragments, which form the mature protein. After reaching the cell surface, Notch is activated and processed following the interaction with a ligand and an ADAM protease to release its ectodomain into the extracellular matrix. This shedding event renders the truncated membrane-bound Notch remnant accessible to the action of the γ-secretase complex, which cuts Notch within the confines of the lipid bilayer to release the Notch intracellular domain, NICD. This gene regulatory fragment then moves to the nucleus where it interacts with various co-activators, including CSL and MAM to regulate target gene expression. (B) The growth regulator dMyc is a target of the Notch pathway. One of the targets regulated by dMyc is the translation initiation factor eIF4E, which acts as a cell growth mediator. The dMyc/eIF4E regulatory loop functions to control cell growth and cell fate choices in type II neuroblast lineages (based on []).

Text mining of the figure suggests these Drosophila melanogaster genes: aph-1, pen-2, mam
